MNXR132702: beta-glucosidase

Reaction: N-Acylsphingosine + beta-D-galactose = Galactosylceramide + H2O
Not balanced or not checked.
EC numbers: 3.2.1.21 (beta-glucosidase)

The same reaction in each source database:
- SABIO-RK 3399: H2O + Galactosylceramide = beta-D-Galactose + N-Acylsphingosine
